Pentose phosphate pathway in an unnamed organism
Subsystem of iRhto1108C (BioModels MODEL2408140001), a genome-scale metabolic model of an unnamed organism. It holds 13 reactions and 17 genes.
The model assigns no subsystems; reactions are grouped by the KEGG pathway of their KEGG reaction, so a group may be only a fragment of its pathway.

- ATP + 2-deoxy-D-ribose → 2-deoxy-D-ribose 5-phosphate + ADP + H+ in the cytoplasm. deoxyribokinase (EC 2.7.1.15), encoded by RBK1 [rt2501].
- alpha-D-ribose 1-phosphate ⇌ ribose-5-phosphate in the cytoplasm. phosphopentomutase (EC 5.4.2.2), encoded by PGM3_rt [rt5343] or PGM2,PGM1 [rt1591].
- D-ribulose 5-phosphate ⇌ ribose-5-phosphate in the cytoplasm. ribose-5-phosphate isomerase (EC 5.3.1.6), encoded by RKI1 [rt4920].
- ribose-5-phosphate + D-xylulose 5-phosphate ⇌ glyceraldehyde 3-phosphate + sedoheptulose 7-phosphate in the cytoplasm. transketolase 1 (EC 2.2.1.1), encoded by TKL1_rt [rt7263].
- ATP + ribose-5-phosphate → AMP + H+ + PRPP in the cytoplasm. phosphoribosylpyrophosphate synthetase (EC 2.7.6.1), encoded by PRS3 [rt2777] and PRS2 [rt8224].
- ATP + D-ribose → ADP + H+ + ribose-5-phosphate in the cytoplasm. ribokinase (EC 2.7.1.15), encoded by RBK1 [rt2501].
- 6-O-phosphono-D-glucono-1,5-lactone + H2O → 6-phospho-D-gluconate + H+ in the cytoplasm. 6-phosphogluconolactonase (EC 3.1.1.31), encoded by PGL1_rt [rt6131].
- 6-phospho-D-gluconate + NADP(+) → CO2 + NADPH + D-ribulose 5-phosphate in the cytoplasm. phosphogluconate dehydrogenase (EC 1.1.1.44), encoded by GND2 [rt6799] or GND2,GND1 [rt2224].
- D-ribulose 5-phosphate ⇌ D-xylulose 5-phosphate in the cytoplasm. ribulose 5-phosphate 3-epimerase (EC 5.1.3.1), encoded by RPE1 [rt7896] or RPE2_rt [rt3505].
- phosphate + D-xylulose 5-phosphate → Acetylphosphate + glyceraldehyde 3-phosphate + H2O in the cytoplasm. phosphoketolase (xylulose 5-phosphate) (EC 4.1.2.9), encoded by rt5014. reaction is in xu5p
- ATP + D-gluconate → 6-phospho-D-gluconate + ADP + H+ in the cytoplasm. ATP:D-gluconate 6-phosphotransferase (EC 2.7.1.12), encoded by rt8291.
- beta-D-Glucose + NAD ⇌ Gluconolactone + H+ + NADH in the cytoplasm. beta-D-Glucose:NAD+ 1-oxoreductase, encoded by rt5828 or rt0298.
- alpha-D-Glucose 6-phosphate ⇌ beta-D-Glucose 6-phosphate in the cytoplasm. glucose-6-phosphate 1-epimerase (EC 5.1.3.15), encoded by rt8255.

Genes: RBK1, GND2, GND2,GND1, PGM3_rt, PGM2,PGM1, RKI1, RPE1, RPE2_rt, TKL1_rt, PGL1_rt, rt8291, rt5828, rt0298, rt8255, PRS3, PRS2, rt5014